The Australian Scorpion Toxin (Liotoxin) Family (TC 8.B.20)
===========================================================

Transporter Classification Database family. Class 8: Accessory Factors Involved in Transport; subclass 8.B: Ribosomally synthesized protein/peptide toxins/agonists that target channels and carriers. Superfamily: Conotoxin Superfamily. 2 transport systems.

8.B.20.1.1  Liotoxin of 75 aas and 1 N-termina TMS. The 3-d structure of a 36 aa peptide derived from Liotoxin has has been determined (2KYJ_A) (Smith et al. 2011).
Example: Liotoxin of Liocheles waigiensis (Australian scorpion) [Animals (scorpions)]
Protein: P0DJ08 - Phi-liotoxin-Lw1a - Hormurus waigiensis (Australian rainforest scorpion) (Liocheles waigiensis) - 1 TMS - Secreted
Structures: 2KYJ

8.B.20.1.2  The Insecticidal toxin, OcyC10, of 75 aas.
Example: OcyC10 of Opisthacanthus cayaporum [Animals (scorpions)]
Protein: C5J894 - Insecticidal toxin OcyC10 - Opisthacanthus cayaporum (South American scorpion) - Secreted